Enzyme: BIK1
Species: Arabidopsis thaliana
Database: iPTMnet
Note: the organism is that of the substrates

Substrates (phosphorylation sites) (3):
- BIK1 (botrytis-induced kinase1): S129 (UniProt); S206 (UniProt); S233 (UniProt); S236 (UniProt); S252 (UniProt); S253 (UniProt); S360 (UniProt); S48 (UniProt); S54 (UniProt); S71 (UniProt); T237 (UniProt); T242 (UniProt); T314 (UniProt); T362 (UniProt); T368 (UniProt); T56 (UniProt); Y168 (UniProt); Y214 (UniProt); Y250 (UniProt); PMID 24104392, 23431184, 20413097, 20404519
- FLS2: S938 (RLIMS-P); PMID 23637603
- XLG2 (extra-large GTP-binding protein 2): S141 (RLIMS-P); S148 (RLIMS-P); S150 (RLIMS-P); S151 (RLIMS-P); PMID 27043937
